MNXR201407: alpha-isomaltosyl-(1->3)-1,4-alpha-D-glucan:1,4-alpha-D-glucan 3-alpha-isomaltosyltransferase

Reaction: alpha-maltotriose + cyclobis-(1->3)-alpha-D-isomaltosyl = alpha-isomaltosyl-(1->3)-alpha-isomaltosyl-(1->4)-D-maltotriose
Mass and charge balanced.
Compounds:
- alpha-maltotriose (MNXM1104527; chebi:27931), C18H32O16, charge 0, SMILES OC[C@H]1O[C@H](O[C@H]2[C@H](O)[C@@H](O)[C@@H](O[C@H]3[C@H](O)[C@@H](O)[C@@H](O)O[C@@H]3CO)O[C@@H]2CO)[C@H](O)[C@@H](O)[C@@H]1O
- cyclobis-(1->3)-alpha-D-isomaltosyl (MNXM164692; chebi:136822), C24H40O20, charge 0, SMILES OC[C@H]1O[C@@H]2OC[C@H]3O[C@H](O[C@@H]4[C@@H](O)[C@@H](OC[C@H]5O[C@H](O[C@H]([C@H]2O)[C@@H]1O)[C@H](O)[C@@H](O)[C@@H]5O)O[C@H](CO)[C@H]4O)[C@H](O)[C@@H](O)[C@@H]3O
- alpha-isomaltosyl-(1->3)-alpha-isomaltosyl-(1->4)-D-maltotriose (MNXM1375782; chebi:187867), C42H72O36, charge 0, SMILES OC[C@H]1O[C@H](OC[C@H]2O[C@H](O[C@@H]3[C@@H](O)[C@@H](OC[C@H]4O[C@H](O[C@H]5[C@H](O)[C@@H](O)[C@@H](O[C@H]6[C@H](O)[C@@H](O)[C@@H](O[C@H]7[C@H](O)[C@@H](O)C(O)O[C@@H]7CO)O[C@@H]6CO)O[C@@H]5CO)[C@H](O)[C@@H](O)[C@@H]4O)O[C@H](CO)[C@H]3O)[C@H](O)[C@@H](O)[C@@H]2O)[C@H](O)[C@@H](O)[C@@H]1O
EC numbers: 2.4.1.387 (isomaltosyltransferase)

The same reaction in each source database:
- KEGG R12985 (alpha-isomaltosyl-(1->3)-1,4-alpha-D-glucan:1,4-alpha-D-glucan 3-alpha-isomaltosyltransferase): alpha-Isomaltosyl-(1->3)-alpha-isomaltosyl-(1->4)-maltotriose <=> Cyclobis-1,6-alpha-nigerosyl + Maltotriose
- MetaCyc RXN-22636: alpha-isomaltosyl-(1->3)-alpha-isomaltosyl-(1->4)-maltotriose => cyclobis-(1->6)-alpha-nigerosyl + maltotriose
- Rhea 70187: alpha-isomaltosyl-(1->3)-alpha-isomaltosyl-(1->4)-D-maltotriose = cyclobis-(1->3)-alpha-D-isomaltosyl + D-maltotriose
